Organism: Lactobacillus johnsonii NCC 533
Source: RegPrecise 3
Regulator type: RNA regulatory element
Size: 2 genes in 1 operons
Method: comparative genomics reconstruction; positions are relative to the first gene's start codon

Regulated operons:
- rplU-rpmA. Element: CTCACATCTGCAACC... at -96 (score 60.2). Genes: rplU (LJ1556): LSU ribosomal protein L21p; rpmA (LJ1555): LSU ribosomal protein L27p.

Regulon: L21_leader regulon
Biological process: Ribosome biogenesis
Regulator family: RF00559
Regulog: L21_leader - Lactobacillaceae
